Pathway figure: The proposed intracellular translocation pathway of different liposomes, endosome escape, bacillus Calmette–Guérin cell wall skeleton (BCG-CWS) release, and the resulting cascade of the immune response
Paper: Enhanced Intracellular Delivery of BCG Cell Wall Skeleton into Bladder Cancer Cells Using Liposomes Functionalized with Folic Acid and Pep-1 Peptide. Ho Yub Yoon, et al. Pharmaceutics. 2019 Dec;11(12):652. PMC6970232, F6
Text mining of the figure suggests these Homo sapiens genes: IL6, CD4, SIRPA

Caption: Schematic illustration of the proposed intracellular translocation pathway of different liposomes, endosome escape, bacillus Calmette–Guérin cell wall skeleton (BCG-CWS) release, and the resulting cascade of the immune response. The intracellular uptake behavior varied according to the type of liposomal nanocarrier: The uptake of naked BCG-CWS or plain liposomes (CWS-L) was limited or poor. However, functionalization enabled uptake enhancement via FR-mediated endocytosis (FA-modified) or transient perturbation/penetration (Pep1-modified). The BCG-CWS released into the cytosol triggered a cascade of immune response via cytokine production and immune cell recruitment, thereby exhibiting antitumor efficacy.
